Enzyme: pyridine N-methyltransferase
EC 2.1.1.87
Class: Transferases > Transferring one-carbon groups > Methyltransferases
Systematic name: S-adenosyl-L-methionine:pyridine N-methyltransferase
Also called: pyridine methyltransferase

## Reaction
- S-adenosyl-L-methionine + pyridine = S-adenosyl-L-homocysteine + N-methylpyridinium

## Reactions in KEGG
- S-Adenosyl-L-methionine + Pyridine <=> S-Adenosyl-L-homocysteine + N-Methylpyridinium (R02862)

## Substrates
- S-adenosyl-L-methionine; pyridine

## Products
- S-adenosyl-L-homocysteine; N-methylpyridinium

## History
- EC 2.1.1.87 created 1989

## References
- Damani LA et al. N-methylation and quaternization of pyridine in vitro by rabbit lung, liver and kidney N-methyltransferases: an S-adenosyl-L-methionine-dependent reaction. Xenobiotica 16:645-50 (1986) PMID:3751119
